Left side:
- 2-oxoheptanedioate [2-oxopimelate(2−)] (inside): CHEBI:72701; formula C7H8O5, charge -2; SMILES O=C([O-])CCCCC(=O)C(=O)[O-]
- 2-oxoglutarate [2-oxoglutarate(2−)] (outside): CHEBI:16810; formula C5H4O5, charge -2; SMILES O=C([O-])CCC(=O)C(=O)[O-]
Right side:
- 2-oxoheptanedioate [2-oxopimelate(2−)] (outside): CHEBI:72701; formula C7H8O5, charge -2; SMILES O=C([O-])CCCCC(=O)C(=O)[O-]
- 2-oxoglutarate [2-oxoglutarate(2−)] (inside): CHEBI:16810; formula C5H4O5, charge -2; SMILES O=C([O-])CCC(=O)C(=O)[O-]
Reaction SMILES (left to right): O=C([O-])CCCCC(=O)C(=O)[O-].O=C([O-])CCC(=O)C(=O)[O-]>>O=C([O-])CCCCC(=O)C(=O)[O-].O=C([O-])CCC(=O)C(=O)[O-]
Status: approved, transport across a membrane, chemically balanced.

Enzymes curated in Swiss-Prot (6 proteins, 6 organisms):
- Homo sapiens (Human): SLC25A21, Mitochondrial 2-oxodicarboxylate carrier (Q9BQT8; experimental; PMID:11083877)
- Bos taurus (Bovine): SLC25A21, Mitochondrial 2-oxodicarboxylate carrier (A0JN87; by similarity)
- Dictyostelium discoideum (Social amoeba): mcfT, Probable mitochondrial 2-oxodicarboxylate carrier (Q55GE2; by similarity)
- Mus musculus (Mouse): Slc25a21, Mitochondrial 2-oxodicarboxylate carrier (Q8BZ09; by similarity)
- Pongo abelii (Sumatran orangutan) (Pongo pygmaeus abelii): SLC25A21, Mitochondrial 2-oxodicarboxylate carrier (Q5RFB7; by similarity)
- Rattus norvegicus (Rat): Slc25a21, Mitochondrial 2-oxodicarboxylate carrier (Q99JD3; by similarity)

Literature: PMID:11083877

These participants make up RHEA:71755: 2-oxoheptanedioate(in) + 2-oxoglutarate(out) = 2-oxoheptanedioate(out) + 2-oxoglutarate(in)
